Pathway figure: The modulatory mechanism of ferroptosis inducers
Paper: Ferroptosis, a Distinct Form of Cell Death, and Research Progress on Its Modulators. Junwei Chen, et al. Pharmaceuticals (Basel). 2025 Dec;18(12). PMC12736151, F7
Automatic matches of the figure's words to Homo sapiens gene names (unchecked): ACSL4, CPD, NCOA4, DHODH, GPX4

Caption: Schematic illustration of the modulatory mechanism of ferroptosis inducers. The diagram summarizes how the discussed small-molecule inducers trigger relevant ferroptosis pathways. Compound labels (e.g., Cpd 1) correspond to the numbers assigned in the text, Figure 3, Figure 4, Figure 5 and Figure 6, and Table 1. Created in Biorender. Chen, J. (2025) https://BioRender.com/gf27kb1 (accessed on 16 November 2025)
